Histidine metabolism in Clostridium luticellarii
Subsystem of Scott2024 - Genome-scale metabolic model of Clostridium luticellarii (BioModels MODEL2411260001), a genome-scale metabolic model of Clostridium luticellarii. It holds 10 reactions and 11 genes.
The model assigns no subsystems; reactions are grouped by the KEGG pathway of their KEGG reaction, so a group may be only a fragment of its pathway.

1. ATP phosphoribosyltransferase, EC 2.4.2.17
   ATP + 5-Phospho-alpha-D-ribose 1-diphosphate → Diphosphate + 1-(5-Phosphoribosyl)-ATP  (cytosol)
   Genes: CLJU_RS05725 [PRR86499.1]

2. Phosphoribosyl-ATP pyrophosphatase, EC 3.6.1.31
   H2O + 1-(5-Phosphoribosyl)-ATP → H+ + Diphosphate + 1-(5-Phosphoribosyl)-AMP  (cytosol)
   Genes: CLJU_RS05765 [PRR86491.1]

3. Phosphoribosyl-AMP cyclohydrolase, EC 3.5.4.19
   H2O + 1-(5-Phosphoribosyl)-AMP → 1-(5-Phosphoribosyl)-5-[(5-phosphoribosylamino)methylideneamino]imidazole-4-carboxamide  (cytosol)
   Genes: CLJU_RS05760 [PRR86492.1]

4. 1-(5-phosphoribosyl)-5-[(5-phosphoribosylamino)methylideneamino)imidazole-4-carboxamide isomerase, EC 5.3.1.16
   1-(5-Phosphoribosyl)-5-[(5-phosphoribosylamino)methylideneamino]imidazole-4-carboxamide ⇌ 5-[(5-phospho-1-deoxyribulos-1-ylamino)methylideneamino]-1-(5-phosphoribosyl)imidazole-4-carboxamide  (cytosol)
   Genes: CLJU_RS05745 [PRR86495.1]

5. Imidazole-glycerol-3-phosphate synthase, EC 4.1.3.-, 2.4.2.-
   L-Glutamine + 5-[(5-phospho-1-deoxyribulos-1-ylamino)methylideneamino]-1-(5-phosphoribosyl)imidazole-4-carboxamide → 5-Amino-1-(5-Phospho-D-ribosyl)imidazole-4-carboxamide + D-erythro-1-(Imidazol-4-yl)glycerol 3-phosphate + L-Glutamate + H+  (cytosol)
   Genes: hisH [PRR86496.1] and CLJU_RS05755 [PRR86493.1]

6. Imidazoleglycerol-phosphate dehydratase, EC 4.2.1.19
   D-erythro-1-(Imidazol-4-yl)glycerol 3-phosphate → H2O + 3-(Imidazol-4-yl)-2-oxopropyl phosphate  (cytosol)
   Genes: hisB [PRR86497.1]

7. Histidinol-phosphate transaminase, EC 2.6.1.9
   L-Glutamate + 3-(Imidazol-4-yl)-2-oxopropyl phosphate → 2-Oxoglutarate + L-Histidinol phosphate  (cytosol)
   Genes: CLJU_RS05750 [PRR86494.1]

8. Histidinol-phosphatase, EC 3.1.3.15
   H2O + L-Histidinol phosphate → L-Histidinol + Phosphate  (cytosol)
   Genes: CLJU_RS05795 [PRR86488.1]

9. N-Formyl-L-glutamate amidohydrolase, EC 3.5.1.68
   N-Formyl-L-glutamate + H2O → Formate + L-Glutamate + 2 H+  (cytosol)
   Genes: CLJU_RS12030 [PRR84964.1]

10. Formimidoylglutamase, EC 3.5.3.8
   N-Formimidoyl-L-glutamate + H2O + H+ → Formamide + L-Glutamate  (cytosol)
   Genes: PRR82975.1